A KEGG ortholog group

## Functional classification
  KEGG Orthology (KO) > Not Included in Pathway or Brite > Unclassified: metabolism > Enzymes with EC numbers
  Enzymes > 1. Oxidoreductases > 1.8  Acting on a sulfur group of donors > 1.8.2  With a cytochrome as acceptor > 1.8.2.7  this ortholog

The ortholog described above: thiocyanate desulfurase
KEGG ortholog K24299
Symbol: tcdH
EC: 1.8.2.7

## Cross-references
  COG: COG3391 COG2319

## References
  Tikhonova TV et al. Trinuclear copper biocatalytic center forms an active site of thiocyanate dehydrogenase. Proc Natl Acad Sci U S A 117:5280-5290 (2020) doi:10.1073/pnas.1922133117
